Pathway: L-isoleucine biosynthesis
Organism: Akkermansia muciniphila (strain ATCC BAA-835 / DSM 22959 / JCM 33894 / BCRC 81048 / CCUG 64013 / CIP 107961 / Muc)

Class: Amino-acid biosynthesis

Sub-pathway: L-isoleucine from 2-oxobutanoate
Step 2 of 4: Ketol-acid reductoisomerase (NADP(+)), gene ilvC (Amuc_1178), UniProt B2URB8, EC 1.1.1.86
  (2R)-2,3-dihydroxy-3-methylbutanoate + NADP(+) = (2S)-2-acetolactate + NADPH + H(+) [RHEA:22068]
  (2R,3R)-2,3-dihydroxy-3-methylpentanoate + NADP(+) = (S)-2-ethyl-2-hydroxy-3-oxobutanoate + NADPH + H(+) [RHEA:13493]
  Cofactors: Mg(2+)
  Function: Involved in the biosynthesis of branched-chain amino acids (BCAA). Catalyzes an alkyl-migration followed by a ketol-acid reduction of (S)-2-acetolactate (S2AL) to yield (R)-2,3-dihydroxy-isovalerate. In the isomerase reaction, S2AL is rearranged via a Mg-dependent methyl migration to produce 3-hydroxy-3-methyl-2-ketobutyrate (HMKB). In the reductase reaction, this 2-ketoacid undergoes a metal-dependent reduction by NADPH to yield (R)-2,3-dihydroxy-isovalerate.
  Evidence for the pathway: by sequence model
Step 3 of 4: Dihydroxy-acid dehydratase, gene ilvD (Amuc_1111), UniProt B2UR52, EC 4.2.1.9
  (2R)-2,3-dihydroxy-3-methylbutanoate => 3-methyl-2-oxobutanoate + H2O [RHEA:24809]
  (2R,3R)-2,3-dihydroxy-3-methylpentanoate => (S)-3-methyl-2-oxopentanoate + H2O [RHEA:27694]
  Cofactors: [2Fe-2S] cluster, Mg(2+)
  Evidence for the pathway: by sequence model
